Curated chemical-gene interactions, Comparative Toxicogenomics Database
Organism: Plectropomus maculatus

The compound results in increased expression of protein:
- CYP1A (PMID 15935404)

Compound: Hydrocarbons (MeSH D006838)
